Conceptual model of general health factors, salient CHD pathogenetic pathways and CHD hallmarks
The integrated effect of moderate exercise on coronary heart disease. Marc J Mathews,, et al. Cardiovasc J Afr. 2017 Mar-Apr;28(2):125-133. PMC5488057, F1

Conceptual model of general health factors, salient CHD pathogenetic pathways and CHD hallmarks. (From: M Mathews, L Liebenberg, E Mathews. How do high glycemic load diets influence coronary heart disease? Nutr Metab 2015; 12(1): 6.7) The affective pathway of pharmacotherapeutics (blue boxes) is shown in Fig. 1, and salient serological biomarkers are indicated by the tags ( ). The blunted arrows denote antagonise or inhibit, and pointed arrows denote up-regulate or facilitate. ACE, angiotensin converting enzyme; BDNF, brain-derived neurotrophic factor; β-blocker, beta-adrenergic antagonists; BNP, B-type natriuretic peptide; COX, cyclooxygenase; CRP, C-reactive protein; D-dimer, fibrin degradation product D; FFA, free fatty acids; GCF, gingival crevicular fluid; HbA1c, glycosylated haemoglobin A1c; HDL, high-density lipoprotein; Hs, homocysteine; ICAM, intracellular adhesion molecule; IGF-1, insulin-like growth factor-1; IL, interleukin; LDL, low-density lipoprotein; MAPK, mitogen-activated protein (MAP) kinase; MCP, monocyte chemo-attractant protein; MIF, macrophage migration inhibitory factor; MMP, matrix metalloproteinase; MPO, myeloperoxidase; NFκβ, nuclear factor-κβ; NLRP3, Inflammasome responsible for activation of inflammatory processes as well as epithelial cell regeneration and microflora; NO, nitric oxide; NO-NSAIDs, combinational NO-non-steroidal anti-inflammatory drug; OPG, osteoprotegerin; oxLDL, oxidised LDL; PAI, plasminogen activator inhibitor; PDGF, platelet-derived growth factor; P gingivalis, Porphyromonas gingivalis; PI3K, phosphatidylinositol 3-kinase; RANKL, receptor activator of nuclear factor kappa-beta ligand; ROS, reactive oxygen species; SCD-40, recombinant human sCD40 ligand; SMC, smooth muscle cell; SSRI, serotonin reuptake inhibitors; TF, tissue factor; TMAO, an oxidation product of trimethylamine (TMA); TNF-α , tumour necrosis factor-α; VCAM, vascular cell adhesion molecule; vWF, von Willebrand factor.

Automatic matches of the figure's words to Homo sapiens gene names (unchecked): VCAM1, MT-CO1, MPO, IGF1
